Pathway: L-threonine biosynthesis
Organism: Histophilus somni (strain 129Pt) (Haemophilus somnus)

Class: Amino-acid biosynthesis

Sub-pathway: L-threonine from L-aspartate
Step 4 of 5: Homoserine kinase, gene thrB (HS_1213), UniProt Q0I3T3, EC 2.7.1.39
  L-homoserine + ATP = O-phospho-L-homoserine + ADP + H(+) [RHEA:13985]
  Location: Cytoplasm
  Function: Catalyzes the ATP-dependent phosphorylation of L-homoserine to L-homoserine phosphate.
  Evidence for the pathway: by sequence model
